Organism: Homo sapiens

## Subunits
Integrin alpha-V (ITGAV, UniProt P06756). The alpha-V (ITGAV) integrins are receptors for vitronectin, cytotactin, fibronectin, fibrinogen, laminin, matrix metalloproteinase-2, osteopontin, osteomodulin, prothrombin, thrombospondin and vWF. They recognize the sequence R-G-D in a wide array of ligands. In case of HIV-1 infection, the interaction with extracellular viral Tat protein seems to enhance angiogenesis in Kaposi's sarcoma lesions.
Integrin beta-3 (ITGB3, UniProt P05106)
Laminin subunit alpha-4 (LAMA4, UniProt Q16363). Binding to cells via a high affinity receptor, laminin is thought to mediate the attachment, migration and organization of cells into tissues during embryonic development by interacting with other extracellular matrix components.

Enzyme or complex: ITGAV-ITGB3-LAMA4 complex